Relations of Homo sapiens NCBP3 in PhosphoSitePlus, through Pathway Commons

NCBP3 has its phosphorylation controlled by CHEK1 [PMID 21851590, 27251275].